Serpinf1
Organism: Mus musculus
Protein name: Pigment epithelium-derived factor

Receptors in cell-cell communication lists:
Plxdc1 (Plexin domain-containing protein 1): listed by ConnectomeDB2025, LIANA mouse consensus; inferred from the human pair; PMID 25535841
Plxdc2 (Plexin domain-containing protein 2): listed by ConnectomeDB2025, LIANA mouse consensus; inferred from the human pair; PMID 25535841
Pnpla2 (Patatin-like phospholipase domain-containing protein 2): listed by ConnectomeDB2025; inferred from the human pair; PMID 18191271
Q8BQD1: listed by OmniPath ligrecextra; inhibition
Wnt1 (Proto-oncogene Wnt-1): listed by OmniPath ligrecextra; inhibition
Wnt10a (Protein Wnt-10a): listed by OmniPath ligrecextra; inhibition
Wnt10b (Protein Wnt-10b): listed by OmniPath ligrecextra; inhibition
Wnt16 (Protein Wnt-16): listed by OmniPath ligrecextra; inhibition
Wnt2 (Protein Wnt-2): listed by OmniPath ligrecextra; inhibition
Wnt2b (Protein Wnt-2b): listed by OmniPath ligrecextra; inhibition
Wnt3 (Proto-oncogene Wnt-3): listed by OmniPath ligrecextra; inhibition
Wnt3a (Protein Wnt-3a): listed by OmniPath ligrecextra; inhibition
Wnt4 (Protein Wnt-4): listed by OmniPath ligrecextra; inhibition
Wnt6 (Protein Wnt-6): listed by OmniPath ligrecextra; inhibition
Wnt7a (Protein Wnt-7a): listed by OmniPath ligrecextra; inhibition
Wnt7b (Protein Wnt-7b): listed by OmniPath ligrecextra; inhibition
Wnt8a (Protein Wnt-8a): listed by OmniPath ligrecextra; inhibition
Wnt9a (Protein Wnt-9a): listed by OmniPath ligrecextra; inhibition
Wnt9b (Protein Wnt-9b): listed by OmniPath ligrecextra; inhibition